The proposed mode of action of tumor necrosis factor A (TNFA) on the L-type voltage dependent calcium channel (L-VDCC) of the guinea pig airway smooth muscle
Tumor Necrosis Factor Alpha Inhibits L-Type Ca2+ Channels in Sensitized Guinea Pig Airway Smooth Muscle through ERK 1/2 Pathway. Jorge Reyes-García, et al. Mediators Inflamm. 2016;2016:5972302. PMC4944077, Figure 8

Schematic representation of the proposed mode of action of tumor necrosis factor α (TNF-α) on the L-type voltage dependent calcium channel (L-VDCC) of the guinea pig airway smooth muscle. TNF-α whether exogenous or present in sensitized guinea pig serum (Ser-S) activates its receptor 1 (TNFR1). Afterwards, it promotes synthetic signaling pathways: it activates receptor interacting protein (RIP), NF-κB-inducing kinase (NIK), and IκB kinases (IκKs) that phosphorylate NFκB inhibitors (IκBs) activating nuclear factor κB (NFκB) and through TNF receptor-associated factor (TRAF), map kinase kinase (MEK) and extracellular signal-regulated kinase (ERK 1/2), p38 MAPK, or c-Jun N-terminal kinase (JNK). We demonstrated that a synthetic pathway was not responsible for the diminution in the Ca2+ current (ICa, see ). Nevertheless, ERK 1/2 might be directly phosphorylating serine496 (S496) on the β 2 subunit of the L-VDCC, favoring a downregulation of the ICa. Inset illustrates ICa in tracheal myocytes and contraction in tracheal rings from guinea pigs. NS implies nonsensitized tissues or cells and this indicates the absence of exogenous TNF-α or serum from Ser-S. S illustrates original recordings from sensitized tissues or cells in the presence of Ser-S; notice that both ICa and contraction are diminished. Other subunits of the L-VDCC: α 1, α 2, γ, δ. SR: sarcoplasmic reticulum.
